Relations of Homo sapiens HAT1 in PhosphoSitePlus, through Pathway Commons

HAT1 has its phosphorylation controlled by PRKAA1 [PMID 28143904].